MNXR165444: diamine N-acetyltransferase

Reaction: an alkane-alpha,omega-diamine + acetyl-CoA = an N-acetylalkane-alpha,omega-diamine + CoA
Not balanced or not checked.
Compounds:
- an alkane-alpha,omega-diamine (MNXM1088988; rheaP:9766)
- acetyl-CoA (MNXM1104266; chebi:57288), C23H34N7O17P3S, charge -4, SMILES CC(=O)SCCNC(=O)CCNC(=O)[C@H](O)C(C)(C)COP(=O)([O-])OP(=O)([O-])OC[C@H]1O[C@@H](N2C=NC3=C2N=CN=C3N)[C@H](O)[C@@H]1OP(=O)([O-])[O-]
- an N-acetylalkane-alpha,omega-diamine (MNXM1088989; rheaP:9767)
- CoA (MNXM727276; chebi:57287), C21H32N7O16P3S, charge -4, SMILES CC(C)(COP(=O)([O-])OP(=O)([O-])OC[C@H]1O[C@@H](N2C=NC3=C2N=CN=C3N)[C@H](O)[C@@H]1OP(=O)([O-])[O-])[C@@H](O)C(=O)NCCC(=O)NCCS
EC numbers: 2.3.1.57 (diamine N-acetyltransferase)

The same reaction in each source database:
- Rhea 11116: an alkane-alpha,omega-diamine + acetyl-CoA = an N-acetylalkane-alpha,omega-diamine + CoA + H(+)
